RUNX1 regulates transcription of genes involved in interleukin signaling

Organism: Homo sapiens
Source: Reactome R-HSA-8939247; GO: regulation of cytokine-mediated signaling pathway (GO:0001959)

Part of: Transcriptional regulation by RUNX1

The RUNX1:CBFB complex regulates transcription of at least a couple of genes involved in interleukin signaling. The LIFR gene, a direct transcriptional target of the RUNX1:CBFB complex (Qadi et al. 2016), encodes the receptor for the leukemia inhibitory factor (LIF), a member of the interleukin-6 family. LIFR is implicated in hematopoiesis, embryo implantation, placental formation and nervous system development (Nicola et al. 2015). In association with its co-activator ELF1, the RUNX1:CBFB complex stimulates transcription of the IL3 gene, encoding interleukin-3 (Mao et al. 1999).
PMID: 26060100, 26187859, 10207087

Steps in order:

Reaction 1: RUNX1 binds ELF1
The RUNX1:CBFB complex binds to ELF1 (MEF), a member of the ETS family of transcription factors (Mao et al. 1999, Cho et al. 2004). The interaction involves the ETS-interacting subdomain (EID) in the C-terminal portion of the RUNX1 Runt domain and a region of ELF1 that is N-terminal to its ETS domain. ELF1 does not directly interact with CBFB (Mao et al. 1999).
ELF1 + RUNX1:CBFB -> RUNX1:CBFB:ELF1
Takes place in: nucleoplasm
Where:
  RUNX1:CBFB = complex of RUNX1, CBFB
  RUNX1:CBFB:ELF1 = complex of ELF1, RUNX1:CBFB
PMID: 10207087, 14970218
Follows, from another pathway: CBFB binds RUNX1 (in Regulation of RUNX1 Expression and Activity)
Next: step 2
Leads on, in another pathway, to: RUNX1 and ELF1, ELF2 or PAX5 bind the BLK gene promoter (in RUNX1 regulates transcription of genes involved in BCR signaling)

Reaction 2: RUNX1 and ELF1 bind the IL3 gene promoter
RUNX1 (AML1) and ELF1 (MEF) bind to adjacent RUNX1- and ETS- response elements in the promoter of the IL3 gene, encoding interleukin-3. While RUNX1 and ELF1 can independently activate the IL3 gene transcription, formation of the complex between RUNX1 and ELF1 has a synergistic effect on IL3 expression (Mao et al. 1999).
RUNX1:CBFB:ELF1 + IL3 gene -> RUNX1:CBFB:ELF1:IL3 gene
Takes place in: nucleoplasm
Where:
  RUNX1:CBFB:ELF1:IL3 gene = complex of RUNX1:CBFB:ELF1, IL3 gene
PMID: 10207087
Next: step 3

Reaction 3: IL3 gene transcription is stimulated by RUNX1 and ELF1
Binding of the RUNX1:CBFB complex associated with ELF1, an ETS family member, to the promoter of the IL3 gene, encoding interleukin-3, stimulates IL3 transcription (Mao et al. 1999).
IL3 gene [nucleoplasm] -> IL3 [extracellular region]
Activators (+): RUNX1:CBFB:ELF1:IL3 gene [nucleoplasm] (active unit: RUNX1:CBFB:ELF1)
PMID: 10207087

Reaction 4: RUNX1:CBFB binds the LIFR gene promoter
The RUNX1:CBFB complex binds both the general and the placental promoter of the LIFR gene (Qadi et al. 2016).
RUNX1:CBFB + LIFR gene -> RUNX1:CBFB:LIFR gene
Takes place in: nucleoplasm
Where:
  RUNX1:CBFB:LIFR gene = complex of RUNX1:CBFB, LIFR gene
PMID: 26060100
Follows, from another pathway: CBFB binds RUNX1 (in Regulation of RUNX1 Expression and Activity)
Next: step 5

Reaction 5: LIFR gene expression
Binding of the RUNX1:CBFB complex to the promoter of the LIFR gene stimulates LIFR transcription. In contrast, the oncogenic fusion protein RUNX1-ETO, the product of t(8;21) translocation in acute myeloid leukemia (AML), represses transcription of the LIFR gene (Qadi et al. 2016). LIFR encodes the receptor for the leukemia inhibitory factor (LIF), a member of the interleukin-6 (IL6) cytokine family. Signaling by LIFR is implicated in hematopoiesis, embryo implantation, placental formation and nervous system development (Nicola and Babon 2015).
LIFR gene [nucleoplasm] -> LIFR [plasma membrane]
Activators (+): RUNX1:CBFB:LIFR gene [nucleoplasm] (active unit: RUNX1:CBFB)
PMID: 26060100, 26187859

Genes (5): CBFB, ELF1, IL3, LIFR, RUNX1